MNXR194604: reaction in the MetaNetX namespace

Reaction: UDP + gypsogenate 28-beta-D-glucoside = UDP-alpha-D-glucose + gypsogenate
Mass and charge balanced.

The same reaction in each source database:
- Rhea 66476: gypsogenate + UDP-alpha-D-glucose = gypsogenate 28-beta-D-glucoside + UDP
